pdzd7a (ZFIN:ZDB-GENE-090313-191)
GO-CAM causal activity model. Organism: Danio rerio.

Annotated activities:
- pdzd7a acts causally upstream of or within inner ear receptor cell development [PMID 20440071]
- pdzd7a acts causally upstream of or within eye photoreceptor cell development [PMID 20440071]